CABLES2 (Homo sapiens): relations recorded in Comparative Toxicogenomics Database
This database curates links between chemicals and genes. Its gene-to-gene pairs are inferred by rule, often only because both genes are linked to the same chemical, so the cited papers may not show a direct effect.

CABLES2 has its expression controlled by ESR2 [PMID 20404318].
CABLES2 is affected by (-)-demecolcine [PMID 23649840]; 17beta-estradiol [PMID 20404318]; 4,4'-sulfonyldiphenol [PMID 31601247]; Arsenic [PMID 25304211]; Lactic Acid [PMID 30851411]; N(alpha)-methyl-L-tryptophan [PMID 31054353]; Vincristine [PMID 23649840]; aflatoxin B1 [PMID 30157460]; benzo[a]pyrene [PMID 21714911, 26238291]; cadmium atom [PMID 35301059]; cisplatin [PMID 27594783]; cyclosporin A [PMID 25562108]; dicrotophos [PMID 28302478]; doxorubicin [PMID 29803840]; fulvestrant [PMID 31601247]; niclosamide [PMID 36318118]; paracetamol [PMID 22230336]; temozolomide [PMID 31758290]; valproic acid [PMID 29154799].